HrcA regulon
Anaerocellum thermophilum DSM 6725, RegPrecise 3

Biological process: Heat shock response
Effector: Heat shock
Regulator family: HrcA
Regulator locus tag: Athe_1553
Regulog: HrcA - Thermoanaerobacterales
Regulator type: Transcription factor
Size: 6 genes in 2 operons
Method: comparative genomics reconstruction; positions are relative to the first gene's start codon

Regulated operons:
Operon hrcA-grpE-dnaK-dnaJ
  Site: TTAGCACTCATCAACAGAGAGTGCTAA at -43 (score 7.4)
  hrcA (Athe_1553): Heat shock response transcriptional regulator HrcA, HrcA family
  grpE (Athe_1552): Heat shock protein GrpE
  dnaK (Athe_1551): Chaperone protein DnaK
  dnaJ (Athe_1550): Chaperone protein DnaJ
Operon groS-groL
  Site: TTAGCACTCATTGAAAGTGAGTGCTAA at -54 (score 7.7)
  groS (Athe_2138): Heat shock protein 60 family co-chaperone GroES
  groL (Athe_2137): Heat shock protein 60 family chaperone GroEL
